Organism: Caulobacterales
Source: RegPrecise 3
Regulator type: Transcription factor
Regulation mode: repressor
Genomes: Caulobacter crescentus CB15 (4 genes); Caulobacter sp. K31 (2 genes)
Most common sites: AATTGGAAGCGCTTCCATAG, TGTTGGAAGCGCTTCCAATG

Regulated gene orthologs, most conserved first:
- omp(Bgl)1 (TonB-dependent uoter membrane transporter for beta-glucosides): 2 of 2 genomes (CC1754, Caul_2063)
- thl1 (Tryptophan halogenase): 2 of 2 genomes (CC1755, Caul_2064)
- bglX1 (Beta-glucosidase (EC 3.2.1.21)): 1 of 2 genomes (CC1756)
- GH30 (Glycosyl hydrolase, family 30): 1 of 2 genomes (CC1757)

Regulog: BglR1 - Caulobacterales
Biological process: Beta-glucosides utilization
Effector: Beta-glucoside; Glucose
Regulator family: LacI
